Organism: Cyanothece sp. PCC 8801
Source: RegPrecise 3
Regulator type: RNA regulatory element
Size: 1 genes in 1 operons
Method: comparative genomics reconstruction; positions are relative to the first gene's start codon

Regulated operons:
- thiC. Element: CTTATAGCTAGGGGT... at -106 (score 68.8). Genes: thiC (PCC8801_2662): Phosphomethylpyrimidine synthase.

Regulon: TPP regulon
Biological process: Thiamine biosynthesis
Effector: Thiamine pyrophosphate
Regulator family: RF00059
Regulog: TPP - Cyanobacteria
